dimyristoylphosphatidylcholine (cpd26868) in ModelSEED biochemistry

formula C36H72NO8P, charge 0, mass 649.0; SMILES CCCCCCCCCCCCCC(=O)OC[C@H](COP(=O)([O-])OCC[N+](C)(C)C)OC(=O)CCCCCCCCCCCCC; InChIKey CITHEXJVPOWHKC-UUWRZZSWSA-N

Synonyms: (2R)-2,3-bis(tetradecanoyloxy)propyl 2-(trimethylammonio)ethyl phosphate; 1,2-DIMYRISTOYL-SN-GLYCERO-3-PHOSPHOCHOLINE; 1,2-Dimyristoyl-L-3-phosphatidylcholine; 1,2-Dimyristoylphosphatidylcholine; 1,2-di-O-tetradecanoyl-sn-glycero-3-phosphocholine; 1,2-dimyristoyl-GPC; 1,2-dimyristoyl-sn-glycero-3-phosphocholine; 1,2-ditetradecanoyl-sn-glycero-3-phosphocholine

MetaCyc DIMYRISTOYLPHOSPHATIDYLCHOLINE; ChEBI 45240

Consumed in:
- H2O + dimyristoylphosphatidylcholine => H+ + Myristic acid + 2-tetradecanoyl-sn-glycero-3-phosphocholine (rxn53695)
- H2O + dimyristoylphosphatidylcholine => H+ + Myristic acid + 1-14:0-2-lysophosphatidylcholine (rxn53704)
- dimyristoylphosphatidylcholine + 1,2-diolein <=> 1,2-Dimyristyl-sn-glycerol + 1,2-(9Z-octadecenoyl)-sn-glycero-3-phosphocholine (rxn54091)